Organism: Escherichia coli K-12
EC: 5.1.3.2
Copies in the complex: 2

## Function
Involved in catalytic activity. UDP-glucose = UDP-galactose.

## Reactions catalysed
Uridine diphosphate glucose <=> Uridine diphosphategalactose
Uridine diphosphategalactose => Uridine diphosphate glucose

Enzyme or complex: UDP-glucose 4-epimerase (galE, UniProt P09147)